methylmercury cysteine
Rattus norvegicus, Comparative Toxicogenomics Database, MeSH C030589

Methylmercury cysteine results in decreased activity of protein:
- Cth (PMID 22093698)

Interactions in context:
- ABCC2 protein affects the susceptibility to methylmercury cysteine (PMID 21134393)
